An enzyme

## Reaction
3-O-alpha-D-glucopyranosyl-L-rhamnopyranose + phosphate = L-rhamnopyranose + beta-D-glucose 1-phosphate

## Reactions in KEGG
3-O-alpha-D-Glucopyranosyl-L-rhamnopyranose + Orthophosphate <=> L-Rhamnose + beta-D-Glucose 1-phosphate (R10098)

## Substrates
3-O-alpha-D-glucopyranosyl-L-rhamnopyranose; phosphate

## Products
L-rhamnopyranose; beta-D-glucose 1-phosphate

This enzyme is 3-O-alpha-D-glucosyl-L-rhamnose phosphorylase.
EC 2.4.1.282
Class: Transferases > Glycosyltransferases > Hexosyltransferases
Systematic name: 3-O-alpha-D-glucopyranosyl-L-rhamnopyranose:phosphate beta-D-glucosyltransferase
Also called: cphy1019 (gene name)

## Comment
The enzyme does not phosphorylate alpha,alpha-trehalose, kojibiose, nigerose, or maltose. In the reverse phosphorolysis reaction the enzyme is specific for L-rhamnose as acceptor and beta-D-glucose 1-phosphate as donor.

## Orthologs
3-O-alpha-D-glucosyl-L-rhamnose phosphorylase (K18784)

## History
EC 2.4.1.282 created 2012

## References
Nihira T et al. 3-O-alpha-D-glucopyranosyl-L-rhamnose phosphorylase from Clostridium phytofermentans. Carbohydr Res 350:94-7 (2012) PMID:22277537
